LDLRAP1: pathway-derived functional interactions
Reactome functional interaction network. Organism: Homo sapiens.

- LDLRAP1 acts on [activation, same complex, shared input] APOB, LDLR.
- LDLRAP1 acts on [activation] APOE.
- LDLRAP1 acts on [catalysis, same complex, shared input] TCN2.
- LDLRAP1 acts on [catalysis] CUBN, GC.
- LDLRAP1 is functionally linked, without direction, to [same complex, shared input] AAK1, ACTR2, ACTR3, AMPH, AP2A1, AP2A2, AP2B1, AP2M1, AP2S1, ARPC1A, ARPC2, ARPC3, ARPC4, ARPC5, BIN1, CLTA, CLTB, CLTC, CLTCL1, CTTN, DNAJC6, DNM2, EPS15, FCHO1, FCHO2, FNBP1, FNBP1L, GAK, GAPVD1, HIP1, HIP1R, HSPA8, ITSN1, NECAP1, OCRL, PACSIN2, PIK3C2A, RAB5A, REPS1, SGIP1, SH3GL2, SNX9, SYNJ1, SYNJ2, TRIP10, WASL.
- LDLRAP1 is functionally linked, without direction, to [same complex] LRP2.